Pathway figure: Parthenolide suppresses non-small cell lung cancer GLC-82 cells growth via B-Raf/MAPK/Erk pathway
Paper: Parthenolide suppresses non-small cell lung cancer GLC-82 cells growth via B-Raf/MAPK/Erk pathway. Minting Lin, et al. Oncotarget. 2017 Apr 4;8(14):23436-23447. PMC5410316, F8
Possible Homo sapiens genes, matched automatically to the figure's text: STAT4, AKT1, AKT2, MYC, MAPK3, MAPK1, STAT3, STAT2, BRAF, STAT5A, STAT5B, AKT3, MAP2K1, STAT6, MAP2K2, STAT1

Caption: . The involved mechanism of parthenolide against NSCLC cells.
